Ether lipid biosynthesis in Cavia porcellus (Guinea pig)

Class: Glycerolipid metabolism

Member: Alkyldihydroxyacetonephosphate synthase, peroxisomal, gene AGPS, UniProt P97275, EC 2.5.1.26
  a long chain fatty alcohol + a 1-acylglycerone 3-phosphate => a 1-O-alkylglycerone 3-phosphate + a long-chain fatty acid + H(+) [RHEA:36171] PMID:10692424, PMID:23112191, PMID:8399344, PMID:9989261
  1-hexadecanoylglycerone 3-phosphate + hexadecan-1-ol => 1-O-hexadecylglycerone 3-phosphate + hexadecanoate + H(+) [RHEA:40659] PMID:10692424, PMID:8399344, PMID:9989261
  1-hexadecanoylglycerone 3-phosphate + a long-chain fatty acid => a 1-acylglycerone 3-phosphate + hexadecanoate [RHEA:40727]
  Cofactors: FAD
  Regulation: Inhibited by N-ethylmaleimide, p-bromophenacylbromide, 2,4- dinitrofluorobenzene and divalent cations such as such as Mn(2+), Mg(2+) and Zn(2+) (PubMed:9989261). Inhibition by p-bromophenacylbromide is strongly pH dependent and is highest at alkaline conditions (PubMed:9989261).
  Location: Peroxisome membrane. Peroxisome
  Function: Catalyzes the exchange of the acyl chain in acyl-dihydroxyacetonephosphate (acyl-DHAP) for a long chain fatty alcohol, yielding the first ether linked intermediate, i.e. alkyl-dihydroxyacetonephosphate (alkyl-DHAP), in the pathway of ether lipid biosynthesis.
